Hmga1 mouse PMID:19460132
Organism: Mus musculus
Type: Gene Ontology causal activity model
Gene products: Hmga1

Activities:
1. activity of Hmga1 [mutant phenotype: PMID 19460132]
   is causally upstream of or within gene expression [mutant phenotype: PMID 19460132]

2. activity of Hmga1 [mutant phenotype: PMID 19460132]
   is causally upstream of or within response to cAMP [mutant phenotype: PMID 19460132]

3. activity of Hmga1 [mutant phenotype: PMID 19460132]
   is causally upstream of or within glucose homeostasis [mutant phenotype: PMID 19460132]

4. activity of Hmga1 [mutant phenotype: PMID 19460132]
   is causally upstream of or within response to glucagon [mutant phenotype: PMID 19460132]

5. activity of Hmga1 [mutant phenotype: PMID 19460132]
   is causally upstream of or within regulation of phosphatidylinositol 3-kinase/protein kinase B signal transduction [mutant phenotype: PMID 19460132]